CLP1
Organism: Homo sapiens
Identifier: Q92989
Protein name: Polyribonucleotide 5'-hydroxyl-kinase Clp1

Regulation collected from pathway and interaction resources:
- ATR (Serine/threonine-protein kinase ATR) acts on CLP1 [SPIKE; PMID 18077418]
- NUDT21 (Cleavage and polyadenylation specificity factor subunit 5) activates CLP1 [HPRD, Wang; PMID 11060040]
- Signalling regulators without a cited paper, each activates CLP1: CPSF7 [Wang]
- MYC (Myc proto-oncogene protein) induces transcription of CLP1 [DoRothEA-A, HTRI, HTRIdb, RegNetwork, TRED, DoRothEA confidence A; PMID 12747840]
- STAT6 (Signal transducer and activator of transcription 6) regulates transcription of CLP1 [PAZAR; PMID 21828071]
- Binding partners, no direction known: TSEN54 [HINT, HuRI, IntAct; PMID 33961781, 37028420, 32296183]

Intercellular roles and location: intracellular